SBML model, repository sybila/biodivine-boolean-models: HIV-1 interactions with T Cell Signalling Pathway (part 1 of 4)

Publication: PMID 25431332

Motivation: Human immunodeficiency virus type 1 (HIV-1) hijacks host cellular processes to replicate within its host. Through interactions with host proteins, it perturbs and interrupts signaling pathways that alter key cellular functions. Although networks of viral–host interactions have been relatively well characterized, the dynamics of the perturbation process is poorly understood. Dynamic models of infection have the potential to provide insights into the HIV-1 host interaction. Results: We employed a logical signal flow network to model the dynamic interactions between HIV-1 proteins and key human signal transduction pathways necessary for activation of CD4+ T lymphocytes. We integrated viral–host interaction and host signal transduction data into a dynamic logical model comprised of 137 nodes (16 HIV-1 and 121 human proteins) and 336 interactions collected from the HIV-1 Human Interaction Database. The model reproduced expected patterns of T-cell activation, co-stimulation and co-inhibition. After simulations, we identified 26 host cell factors, including MAPK1&3, Ikkb-Ikky-Ikka and PKA, which contribute to the net activation or inhibition of viral proteins. Through in silico knockouts, the model identified a further nine host cell factors, including members of the PI3K signalling pathway that are essential to viral replication. Simulation results intersected with the findings of three siRNA gene knockout studies and identified potential drug targets. Our results demonstrate how viral infection causes the cell to lose control of its signalling system. Logical Boolean modelling therefore provides a useful approach for analysing the dynamics of host–viral interactions with potential applications for drug discovery.

Compartments: extracellular; cytosol

Species
- vpu: symbol S_16; in extracellular; fixed
- CD45: symbol S_17; in extracellular; fixed. Protein Tyrosine Phosphatase, receptor type, C UniProt ID: P08575
- DLGH1: symbol S_18; in extracellular; fixed. discs, large homolog 1 Gene Name: DLG1 Gene ID: 1739
- PDCD1_PD1: symbol S_22; in extracellular; fixed. programmed cell death 1 UniProt ID: Q15116
- Chemokine: symbol S_40; in extracellular; fixed. Chemokine protein family
- antigen: symbol S_49; in extracellular; fixed. TCR ligand external node of the paper [1]
- GADD45: symbol S_72; in extracellular; fixed. Growth arrest and DNA damage-inducible protein GADD45 alpha UniProt ID: P24522
- ICOS: symbol S_73; in extracellular; fixed. Inducible T-cell co-stimulator UniProt ID: Q9Y6W8 Ge
- IKBNFKB: symbol S_78; in extracellular; fixed
- CRKL: symbol S_81; in extracellular; fixed
- GRKL: symbol S_85; in extracellular; fixed. G protein-coupled receptor kinase ligand
- BCAR1: symbol S_107; in extracellular; fixed. breast cancer anti-estrogen resistance 1 UniProt ID: P56945
- RASA: symbol S_108; in extracellular; fixed. RAS p21 protein activator (GTPase activating protein) 1 UniProt ID: P209
- gp41: symbol S_125; in extracellular; fixed
- BCL2L1: symbol S_1; in cytosol; initial 0; levels 0-1. BCL2-like 1 UniProt ID: Q07817
- P_REX1: symbol S_2; in cytosol; initial 0; levels 0-1. phosphatidylinositol-3,4,5-trisphosphate-dependent Rac exchange factor 1
- protease: symbol S_3; in cytosol; initial 0; levels 0-1. HIV-1 Protease UniProt ID: Q9YQ30
- Src: symbol S_4; in cytosol; initial 0; levels 0-1. Src Family Kinases; LYN:v-yes-1 Yamaguchi sarcoma viral related oncogene homolog, HCK:hemopoietic cell kinase, FGR:feline Gardner-Rasheed sarcoma viral
- STAT: symbol S_5; in cytosol; initial 0; levels 0-1. signal transducer and activator of transcription (STAT1)
- RAC: symbol S_6; in cytosol; initial 0; levels 0-1. ras-related C3 botulinum toxin substrate (RAC1)
- DNA: symbol S_7; in cytosol; initial 0; levels 0-1. Deoxyribonucleic acid
- MAPK14_p38: symbol S_8; in cytosol; initial 0; levels 0-1. mitogen-activated protein kinase 14 UniProt ID: Q16539 Gene
- RAP: symbol S_9; in cytosol; initial 0; levels 0-1. RAP, member of RAS oncogene family (RAP1a) UniProt ID: A8KAH9
- CREB: symbol S_10; in cytosol; initial 0; levels 0-1. cAMP responsive element binding protein 1 Cyclic AMP-responsive element-binding protein 1 UniProt ID: P16220 Gene Name: CREB1
- PKCB_D: symbol S_11; in cytosol; initial 0; levels 0-1. protein kinase C, beta and delta (Beta type) UniProt ID: P05771
- MAP2K1_2_MEK1_2: symbol S_12; in cytosol; initial 0; levels 0-1. Mitogen-activated protein kinase kinase 1/2 UniProt ID: Q02750 Gene Name: MAP2K1 Gene ID: 5604
- CDC42: symbol S_13; in cytosol; initial 0; levels 0-1. cell division cycle 42 (GTP binding protein, 25kDa)
- BAD: symbol S_14; in cytosol; initial 0; levels 0-1. Bcl2 antagonist of cell death Uniprot ID: Q92934 Gene Name: BAD Gene ID: 572
- rev: symbol S_15; in cytosol; initial 0; levels 0-1. HIV-1 Regulator of Virion Expression protein
- ITK: symbol S_19; in cytosol; initial 0; levels 0-1. IL2-inducible T-cell kinase Tyrosine-protein kinase ITK/TSK UniProt ID: Q08881 Gene Name: ITK
- capsid: symbol S_20; in cytosol; initial 0; levels 0-1. HIV-1 capsid protein (CA)
- PKCth: symbol S_21; in cytosol; initial 0; levels 0-1. Protein kinase C theta type UniProt ID: Q04759 Gene Name: PKC
- RAS: symbol S_23; in cytosol; initial 0; levels 0-1. Raspberry Ras-like protein 2 (RAS) UniProt ID: P04388 Gene Name: ras
- LCK: symbol S_24; in cytosol; initial 0; levels 0-1. lymphocyte specific Src-family protein tyrosine kinase p56lck UniProt ID: P06239 Gene Name: LCK
- PAG: symbol S_25; in cytosol; initial 0; levels 0-1. phosphoprotein associated with glycosphingolipid microdomains
- DOCK2_CRK_ELMO1: symbol S_26; in cytosol; initial 0; levels 0-1. DOCK2:dedicator of cytokinesis 2 UniProt ID: Q5XG91
- RPS6KA1_RSK: symbol S_27; in cytosol; initial 0; levels 0-1. ribosomal protein S6 kinase, 90kDa, polypeptide 1 UniProt ID: Q15418
- SH3BP2: symbol S_28; in cytosol; initial 0; levels 0-1. SH3-domain binding protein 2 UniProt ID: P78314
- gp160: symbol S_29; in cytosol; initial 0; levels 0-1. HIV-1 Envelope glycoprotein complex
- CSK: symbol S_30; in cytosol; initial 0; levels 0-1. c-src tyrosine kinase UniProt ID: P41240
- CDKN1A_p21: symbol S_31; in cytosol; initial 0; levels 0-1
- CRK: symbol S_32; in cytosol; initial 0; levels 0-1. v-crk sarcoma virus CT10 oncogene homolog Uniprot ID: P07333 Gene Name: CRK
- rt: symbol S_33; in cytosol; initial 0; levels 0-1. HIV-1 Reverse Transcriptase
- cAMP: symbol S_34; in cytosol; initial 0; levels 0-1. Cyclic adenosine monophosphate
- NCK: symbol S_35; in cytosol; initial 0; levels 0-1. NCK adaptor protein UniProt ID: P16333
- AKT: symbol S_36; in cytosol; initial 0; levels 0-1. v-akt murine thymoma viral oncogene homolog 1 [Homo sap
- ZAP70: symbol S_37; in cytosol; initial 0; levels 0-1. zeta-chain (TCR) associated protein kinase 70kDa
- GaiGby: symbol S_38; in cytosol; initial 0; levels 0-1. Guanine nucleotide binding protein (G protein) alpha beta gamma complex alpha
- NFAT: symbol S_39; in cytosol; initial 0; levels 0-1. nuclear factor of activated T-cells, cytoplasmic, calcineurin-dependent (NFAT homolog)
- CBL: symbol S_41; in cytosol; initial 0; levels 0-1. Cbl proto-oncogene, E3 ubiquitin protein ligase
- WASP: symbol S_42; in cytosol; initial 0; levels 0-1. Wiskott-Aldrich syndrome
- nef: symbol S_43; in cytosol; initial 0; levels 0-1. HIV-1 Negative factor